Glyat (MGI:MGI:2147502)
GO-CAM causal activity model. Organism: Mus musculus.

Other statements:
- Glyat (located in mitochondrion (part of brain)) [PMID 14651853]
- Glyat (located in mitochondrion (part of heart)) [PMID 14651853]
- Glyat (located in mitochondrion (part of liver)) [PMID 14651853]
- Glyat (located in mitochondrion (part of metanephros)) [PMID 14651853]
- Glyat (located in mitochondrion) [PMID 18614015]